CCT8 (SGD:S000003545)
Organism: Saccharomyces cerevisiae S288C
Type: Gene Ontology causal activity model

Annotated activities:
- CCT8 acts in protein folding [PMID 16762366]
Other statements:
- CCT8 (contributes to ATP-dependent protein folding chaperone (part of protein folding; input ACT1)) [PMID 16762366]
- CCT8 (located in cytoplasm) [PMID 11914276]
- CCT8 (part of chaperonin-containing T-complex) [PMID 15704212]
- CCT8 (part of chaperonin-containing T-complex) [PMID 16762366]